Hylemon-Björkhem pathway of bile acid 7-dehydroxylation: history, biochemistry, and microbiology
The Hylemon-Björkhem pathway of bile acid 7-dehydroxylation: history, biochemistry, and microbiology. Jason M. Ridlon, et al. J Lipid Res. 2023 Aug;64(8):100392. PMC10382948, F1

Bile salt biotransformations by intestinal bacteria. In the human liver, two primary bile acids, cholic acid (CA) and chenodeoxycholic acid (CDCA), are synthesized from cholesterol via the classic (neutral) pathway in hepatocytes. CDCA is also synthesized to a lesser degree by the alternative pathway. Bile acids are conjugated to taurine or glycine (not shown) in hepatocytes before secretion into the gallbladder. The intermediate, 7⍺-hydroxy-4-cholesten-3-one, is an important serum marker for BA synthesis, and it will later become apparent that its metabolism by intestinal bacteria provided important clues for the analogous 7⍺-dehydroxylation of CA and CDCA to deoxycholic acid (DCA) and lithocholic acid (LCA), respectively.

Text mining of the figure suggests these Homo sapiens genes: CYP8B1, CYP27A1, CYP7A1, CYP7B1
